MNXR118351: 3,6,7,4'-methylquercetagetin 2'-monooxygenase

Reaction: casticin (MNXM103563) + H(+) (MNXM1) + O2 (MNXM735438) + NADPH (MNXM738702) = 2'-hydroxy 3,6,7,4'-tetramethylquercetagetin (MNXM114341) + NADP(+) (MNXM5) + H2O (WATER)
Mass and charge balanced.
Compounds:
- casticin (MNXM103563; chebi:69355), C19H18O8, charge 0, SMILES COC1=C(O)C=C(C2=C(OC)C(=O)C3=C(O)C(OC)=C(OC)C=C3O2)C=C1
- H(+) (MNXM1; mnx:PROTON), H, charge 1, SMILES [H+]
- O2 (MNXM735438; chebi:15379), O2, charge 0, SMILES O=O
- NADPH (MNXM738702; chebi:57783), C21H26N7O17P3, charge -4, SMILES NC(=O)C1=CN([C@@H]2O[C@H](COP(=O)([O-])OP(=O)([O-])OC[C@H]3O[C@@H](N4C=NC5=C4N=CN=C5N)[C@H](OP(=O)([O-])[O-])[C@@H]3O)[C@@H](O)[C@H]2O)C=CC1
- 2'-hydroxy 3,6,7,4'-tetramethylquercetagetin (MNXM114341; metacycM:CPD-14861), C19H18O9, charge 0, SMILES COC1=CC=C(C2=C(OC)C(=O)C3=C(O)C(OC)=C(OC)C=C3O2)C(O)=C1O
- NADP(+) (MNXM5; chebi:58349), C21H25N7O17P3, charge -3, SMILES NC(=O)C1=CC=C[N+]([C@@H]2O[C@H](COP(=O)([O-])OP(=O)([O-])OC[C@H]3O[C@@H](N4C=NC5=C4N=CN=C5N)[C@H](OP(=O)([O-])[O-])[C@@H]3O)[C@@H](O)[C@H]2O)=C1
- H2O (WATER; mnx:WATER), H2O, charge 0, SMILES [H]O[H]
EC numbers: 1.14.13

The same reaction in each source database:
- MetaCyc RXN-13848 (3,6,7,4'-methylquercetagetin 2'-monooxygenase): 3,6,7,4'-tetramethylquercetagetin + dioxygen + NADPH + H+ => 2'-hydroxy 3,6,7,4'-tetramethylquercetagetin + NADP+ + H2O
- ModelSEED rxn42045 (3,6,7,4'-methylquercetagetin 2'-monooxygenase): NADPH + O2 + H+ + 3,6,7,4'-tetramethylquercetagetin = H2O + NADP + 2'-hydroxy 3,6,7,4'-tetramethylquercetagetin
